Organism: Homo sapiens
Source: UniProt tissue, tissue

Members (13):
AZGP1, CCL2, CCL20, CLU, CRISP1, CX3CL1, DPP7, KLK11, KLK6, MT-RNR2, PAEP, SERPINA5, SLPI

Category: Seminal plasma